Sarma2012 - Interaction topologies of MAPK cascade (M2_K1_USEQ) (BioModels MODEL1204280002)

Publication: PMID 22748295

Sarma2012 - Interaction topologies of MAPK cascade (M2_K1_USEQ)
The paper presents the various interaction topologies between the kinases and phosphatases of MAPK cascade. They are represented as M1, M2, M3 and M4. The kinases of the cascades are MKKK, MKK and MK, and Phos1, Phos2 and Phos3 are phosphatases of the system. All three kinases in a M1 type network have specific phosphatases Phos1, Phos2 and Phos3 for the dephosphorylation process. In a M2 type system, kinases MKKK and MKK are dephosphorylated by Phos1 and MK is dephosphorylated by Phos2. The architecture of system like M3 is such that MKKK gets dephosphorylated by Phos1, whereas Phos2 dephosphorylates both MKK and MK. Finally, the MAPK cascade exhibiting more complex design of interaction such as M4 is such that MKKK and MKK are dephosphorylated by Phos1 whereas MKK and MK are dephosphorylated by Phos2. In addition, as it is plausible that the kinases can sequester their respective phosphatases by binding to them, this is considered in the design of the systems (PSEQ-sequestrated system; USEQ-Unsequestrated system). The robustness of different interaction designs of the systems is checked, considering both MichaelisMenten type kinetics (K1) and elementary mass action kinetics (K2). In the living systems, the MAPK cascade transmit both short and long duration signals where short duration signals trigger proliferation and long duration signals trigger cell differentiation. These signal variants are considered to interpret the systems behaviour. It is also tested how the robustness and signal response behaviour of K2 models are affected when K2 assumes quasi steady state (QSS). The combinations of the above variants resulted in 40 models (MODEL1204280001-40). All these 40 models are available from BioModels Database .
Models that correspond to type M4 with mass-action kinetics K2, in four condition 1) USEQ [ MODEL1204280020 - M4_K2_USEQ], 2) PSEQ [ MODEL1204280024 - M4_K2_PSEQ], 3) QSS_USEQ [ MODEL1204280036 - M4_K2_QSS_USEQ] and 4) QSS_PSEQ [ MODEL1204280040 - M4_K2_QSS_PSEQ] are available from the curated branch. The remaining 36 models can be accessed from the non-curated branch.
This model [ MODEL1204280002 - M2_K1_USEQ] correspond to type M2 with MichaelisMenton type kinetics K1, in USEQ (Unsequestrated ) condition. This model can accessed from the non-curated branch of BioModels Database .
This model is described in the article:
Different designs of kinase-phosphatase interactions and phosphatase sequestration shapes the robustness and signal flow in the MAPK cascade.
Sarma U, Ghosh I.
BMC Syst Biol. 2012 Jul 2;6(1):82.
Abstract:
ABSTRACT:
BACKGROUND: The three layer mitogen activated protein kinase (MAPK) signaling cascade exhibits different designs of interactions between its kinases and phosphatases. While the sequential interactions between the three kinases of the cascade are tightly preserved, the phosphatases of the cascade, such as MKP3 and PP2A, exhibit relatively diverse interactions with their substrate kinases. Additionally, the kinases of the MAPK cascade can also sequester their phosphatases. Thus, each topologically distinct interaction design of kinases and phosphatases could exhibit unique signal processing characteristics, and the presence of phosphatase sequestration may lead to further fine tuning of the propagated signal. RESULTS:
We have built four models of the MAPK cascade, each model with identical kinase-kinase interactions but unique kinases-phosphatases interactions. Our simulations unravelled that MAPK cascade's robustness to external perturbations is a function of nature of interaction between its kinases and phosphatases. The cascade's output robustness was enhanced when phosphatases were sequestrated by their target kinases. We uncovered a novel implicit/hidden negative feedback loop from the phosphatase MKP3 to its upstream kinase Raf-1, in a cascade resembling the B cell MAPK cascade. Notably, strength of the feedback loop was reciprocal to the strength of phosphatases' sequestration and stronger sequestration abolished the feedback loop completely. An experimental method to verify the presence of the feedback loop is also proposed. We further showed, when the models were activated by transient signal, memory (total time taken by the cascade output to reach its unstimulated level after removal of signal) of a cascade was determined by the specific designs of interaction among its kinases and phosphatases. CONCLUSIONS:
Differences in interaction designs among the kinases and phosphatases can differentially shape the robustness and signal response behaviour of the MAPK cascade and phosphatase sequestration dramatically enhances the robustness to perturbations in each of the cascade. An implicit negative feedback loop was uncovered from our analysis and we found that strength of the negative feedback loop is reciprocally related to the strength of phosphatase sequestration. Duration of output phosphorylation in response to a transient signal was also found to be determined by the individual cascade's kinase-phosphatase interaction design.

Compartments: compartment (size 1)

Species
- MKKK: symbol species_1; initial 300
- MKKK_P: symbol species_2; initial 0
- MKK: symbol species_3; initial 1200
- MKK_P: symbol species_4; initial 0
- MKK_PP: symbol species_5; initial 0
- MK: symbol species_6; initial 1200
- MK_P: symbol species_7; initial 0
- MK_PP: symbol species_8; initial 0
- P1: symbol species_9; initial 100
- P3: symbol species_11; initial 200
- Sig: symbol species_10; initial 10

Reactions
1. 1: MKKK => MKKK_P
   modifiers: Sig (raises the rate), MKKK
   rate = compartment_1 * function_1(species_1, parameter_1, species_10, k1)
   with k1 = 0.2
2. 2: MKKK_P => MKKK
   modifiers: P1 (raises the rate), MKK, MKK_P (lowers the rate), MK_PP (lowers the rate), MKKK, MKKK_P
   rate = compartment_1 * function_2(species_2, parameter_2, k2, species_9, species_3, species_4, species_8, species_1, parameter_11, parameter_5, parameter_6)
   with k2 = 0.01
3. 3: MKK => MKK_P
   modifiers: MKKK_P (raises the rate), MKK_P, MKK
   rate = compartment_1 * function_3(k3, species_2, species_3, parameter_3, species_4, parameter_4)
   with k3 = 0.1
4. 4: MKK_P => MKK_PP
   modifiers: MKKK_P (raises the rate), MKK (lowers the rate), MKK_P
   rate = compartment_1 * function_4(k4, species_2, species_4, parameter_4, species_3, parameter_3)
   with k4 = 0.1
5. 5: MKK_PP => MKK_P
   modifiers: MKK_P, MKK, MKKK_P (lowers the rate), P1 (raises the rate), MKKK, MKK_PP
   rate = compartment_1 * function_5(k5, species_5, parameter_5, species_4, species_3, species_2, species_9, parameter_2, species_1, parameter_11, parameter_6)
   with k5 = 0.1
6. 6: MKK_P => MKK
   modifiers: MKK_PP (lowers the rate), MKK, MKKK_P (lowers the rate), P1 (raises the rate), MKKK, MKK_P
   rate = compartment_1 * function_6(k6, species_4, parameter_6, species_5, species_3, species_2, species_9, parameter_2, species_1, parameter_11, parameter_5)
   with k6 = 0.1
7. 7: MK => MK_P
   modifiers: MKK_PP (raises the rate), MK_P, MK
   rate = compartment_1 * function_7(k7, species_5, species_6, parameter_7, species_7, parameter_8)
   with k7 = 0.1
8. 8: MK_P => MK_PP
   modifiers: MKK_PP (raises the rate), MK (lowers the rate), MK_P
   rate = compartment_1 * function_8(k7, species_5, species_7, parameter_8, species_6, parameter_7)
   with k7 = 0.1
9. 9: MK_PP => MK_P
   modifiers: MK_P, MK, P3 (raises the rate), MK_PP
   rate = compartment_1 * function_9(k9, species_8, parameter_9, species_7, species_6, species_11, parameter_10, parameter_12)
   with k9 = 0.1
10. 10: MK_P => MK
   modifiers: MK_PP (lowers the rate), MK, P3 (raises the rate), MK_P
   rate = compartment_1 * function_10(k10, species_7, parameter_10, species_8, species_6, species_11, parameter_9, parameter_12)
   with k10 = 0.1

Functions
- function_10(k10, MK_P, K10, MK_PP, MK, P3, K9, Kse2) = k10 * P3 * MK_P / K10 / (1 + MK_PP / K9 + MK_P / K10 + MK / Kse2)
- function_1(MKKK, K1, Sig, k1) = Sig * k1 * MKKK / (K1 + MKKK)
- function_2(MKKK_P, K2, k2, P1, MKK, MKK_P, MKK_PP, MKKK, Kse1, K5, K6) = k2 * P1 * MKKK_P / K2 / (1 + MKKK_P / K2 + MKKK / Kse1 + MKK / Kse1 + MKK_P / K6 + MKK_PP / K5)
- function_3(k3, MKKK_P, MKK, K3, MKK_P, K4) = k3 * MKKK_P * MKK / K3 / (1 + MKK / K3 + MKK_P / K4)
- function_4(k4, MKKK_P, MKK_P, K4, MKK, K3) = k4 * MKKK_P * MKK_P / K4 / (1 + MKK / K3 + MKK_P / K4)
- function_5(k5, MKK_PP, K5, MKK_P, MKK, MKKK_P, P1, K2, MKKK, Kse1, K6) = k5 * P1 * MKK_PP / K5 / (1 + MKKK_P / K2 + MKKK / Kse1 + MKK_PP / K5 + MKK_P / K6 + MKK / Kse1)
- function_6(k6, MKK_P, K6, MKK_PP, MKK, MKKK_P, P1, K2, MKKK, Kse1, K5) = k6 * P1 * MKK_P / K6 / (1 + MKKK_P / K2 + MKKK / Kse1 + MKK_PP / K5 + MKK_P / K6 + MKK / Kse1)
- function_7(k7, MKK_PP, MK, K7, MK_P, K8) = k7 * MKK_PP * MK / K7 / (1 + MK / K7 + MK_P / K8)
- function_8(k7, MKK_PP, MK_P, K8, MK, K7) = k7 * MKK_PP * MK_P / K8 / (1 + MK / K7 + MK_P / K8)
- function_9(k9, MK_PP, K9, MK_P, MK, P3, K10, Kse2) = k9 * P3 * MK_PP / K9 / (1 + MK_PP / K9 + MK_P / K10 + MK / Kse2)

Parameters
parameter_1 (K1) = 30; parameter_2 (K2) = 30; parameter_3 (K3) = 30; parameter_4 (K4) = 30; parameter_5 (K5) = 30; parameter_6 (K6) = 30; parameter_7 (K7) = 30; parameter_8 (K8) = 30; parameter_9 (K9) = 30; parameter_10 (K10) = 30; parameter_11 (Kse1) = 3e+51; parameter_12 (Kse2) = 3e+51